One subsystem of OptFlux repository model iCyc792, a genome-scale metabolic model of an organism that the file does not name: 118 reactions and 84 genes.
The model file names no subsystems; reactions are grouped by the subsystem or pathway that their identifiers have in BiGG, VMH, KEGG or MetaCyc, so a group may be only a fragment of its pathway.

1. ATP Synthase, EC 3.6.3.14
   3 ADP [cytosol] + 3 Phosphate [cytosol] + 14 H+ [thylakoid Lumen] => 3 H2O [cytosol] + 11 H+ [cytosol] + 3 ATP [cytosol]
   Genes: (PCC7424_2621) and (PCC7424_2618) and (PCC7424_2620) and (PCC7424_2622) and (PCC7424_2623) and (PCC7424_2624) and (PCC7424_5089) and (PCC7424_2619) and (PCC7424_5090)

2. ATP synthase (four protons for one ATP) (periplasm), EC 3.6.3.14
   3 ADP [cytosol] + 3 Phosphate [cytosol] + 14 H+ [periplasm] => 3 H2O [cytosol] + 11 H+ [cytosol] + 3 ATP [cytosol]
   Genes: (PCC7424_2621) and (PCC7424_2618) and (PCC7424_2620) and (PCC7424_2622) and (PCC7424_2623) and (PCC7424_2624) and (PCC7424_5089) and (PCC7424_2619) and (PCC7424_5090)

3. dihydoorotic acid dehydrogenase (plastoquinone9), EC 1.3.3.1
   Plastoquinone A [thylakoid Lumen] + S-Dihydroorotate [cytosol] => Plastoquinol-9 [thylakoid Lumen] + Orotate [cytosol]
   Genes: PCC7424_1262 or PCC7424_2362

4. Methyl solanyl benzoquinone methyl transferase (periplasm)
   S-Adenosyl-L-methionine [cytosol] + 2-methyl-6-solanyl-1,4-benzoquinone [cytosol] => H+ [cytosol] + S-Adenosyl-homocysteine [cytosol] + Plastoquinol-9 [periplasm]
   Genes: PCC7424_3824

5. Methyl solanyl benzoquinone methyl transferase (lumen)
   S-Adenosyl-L-methionine [cytosol] + 2-methyl-6-solanyl-1,4-benzoquinone [cytosol] => H+ [cytosol] + S-Adenosyl-homocysteine [cytosol] + Plastoquinol-9 [thylakoid Lumen]
   Genes: PCC7424_3824

6. potassium irreversible transport via proton symporter
   H+ [periplasm] + K+ [periplasm] => H+ [cytosol] + K+ [cytosol]
   Genes: PCC7424_2828

7. potassium transport via voltage-gated ion channel
   K+ [periplasm] <=> K+ [cytosol]
   Genes: PCC7424_4226

8. L-alanine transport via proton symport
   H+ [periplasm] + L-Alanine [periplasm] <=> L-Alanine [cytosol] + H+ [cytosol]
   Genes: PCC7424_1604

9. calcium transport via proton antiporter, EC 2.A.19.-.-
   H+ [periplasm] + Ca2+ [cytosol] => H+ [cytosol] + Ca2+ [periplasm]
   Genes: PCC7424_5035

10. calcium (Ca+2) transport via diffusion (extracellular to periplasm)
   Ca2+ [extracellular] <=> Ca2+ [periplasm]

11. potassium transport out via proton antiport
   H+ [periplasm] + K+ [cytosol] => H+ [cytosol] + K+ [periplasm]
   Genes: PCC7424_4612

12. magnesium transport via permease (no H+)
   Mg [cytosol] <=> Mg [periplasm]
   Genes: PCC7424_2665

13. magnesium (Mg+2) transport via diffusion (extracellular to periplasm), EC 1.A.35.-.-
   Mg [extracellular] <=> Mg [periplasm]

14. Proton sodium antiport
   H+ [periplasm] + Na+ [cytosol] => H+ [cytosol] + Na+ [periplasm]
   Genes: PCC7424_4724 or PCC7424_0906 or PCC7424_4011 or PCC7424_1446 or PCC7424_1799 or PCC7424_4722

15. calcium efflux  via ABC system, EC 3.6.3.-, 3.6.3.8, 7.2.2.h
   H2O [cytosol] + ATP [cytosol] + Ca2+ [cytosol] => H+ [cytosol] + ADP [cytosol] + Phosphate [cytosol] + Ca2+ [periplasm]
   Genes: PCC7424_5274

16. Copper transport via ABC system
   H2O [cytosol] + ATP [cytosol] + Cu2+ [cytosol] => H+ [cytosol] + ADP [cytosol] + Phosphate [cytosol] + Cu2+ [periplasm]
   Genes: PCC7424_4377 or PCC7424_3161 or PCC7424_3584

17. copper (Cu+2) transport via diffusion (extracellular to periplasm)
   Cu2+ [extracellular] <=> Cu2+ [periplasm]

18. fatty-acid-CoA ligase (decanoate transport via vectoral Co-A coupling), EC 6.2.1.3
   ATP [cytosol] + CoA [cytosol] + H+ [periplasm] + Decanoate [periplasm] <=> PPi [cytosol] + AMP [cytosol] + Decanoyl-CoA [cytosol]
   Genes: PCC7424_0439 or PCC7424_0824 or PCC7424_2736 or PCC7424_4985 or PCC7424_5750 or PCC7424_5751 or PCC7424_5752 or PCC7424_5753 or PCC7424_5756 or PCC7424_5757 or PCC7424_5870 or PCC7424_5871 or PCC7424_5872

19. fatty-acid-CoA ligase (dodecanoate transport via vectoral Co-A coupling), EC 6.2.1.3
   ATP [cytosol] + CoA [cytosol] + H+ [periplasm] + ddca [periplasm] <=> PPi [cytosol] + AMP [cytosol] + Lauroyl-CoA [cytosol]
   Genes: PCC7424_0439 or PCC7424_0824 or PCC7424_2736 or PCC7424_4985 or PCC7424_5750 or PCC7424_5751 or PCC7424_5752 or PCC7424_5753 or PCC7424_5756 or PCC7424_5757 or PCC7424_5870 or PCC7424_5871 or PCC7424_5872

20. fatty-acid-CoA ligase (tetradecanoate transport via vectoral Co-A coupling), EC 6.2.1.3
   ATP [cytosol] + CoA [cytosol] + H+ [periplasm] + Myristic acid [periplasm] <=> PPi [cytosol] + AMP [cytosol] + Myristoyl-CoA [cytosol]
   Genes: PCC7424_0439 or PCC7424_0824 or PCC7424_2736 or PCC7424_4985 or PCC7424_5750 or PCC7424_5751 or PCC7424_5752 or PCC7424_5753 or PCC7424_5756 or PCC7424_5757 or PCC7424_5870 or PCC7424_5871 or PCC7424_5872

21. fatty-acid-CoA ligase (tetradecenoate transport via vectoral Co-A coupling), EC 6.2.1.3
   ATP [cytosol] + CoA [cytosol] + H+ [periplasm] + tetradecenoate [periplasm] <=> PPi [cytosol] + AMP [cytosol] + Tetradecenoyl-CoA [cytosol]
   Genes: PCC7424_0439 or PCC7424_0824 or PCC7424_2736 or PCC7424_4985 or PCC7424_5750 or PCC7424_5751 or PCC7424_5752 or PCC7424_5753 or PCC7424_5756 or PCC7424_5757 or PCC7424_5870 or PCC7424_5871 or PCC7424_5872

22. fatty-acid-CoA ligase (hexadecanoate transport via vectoral Co-A coupling), EC 6.2.1.3
   ATP [cytosol] + CoA [cytosol] + H+ [periplasm] + Palmitate [periplasm] <=> PPi [cytosol] + AMP [cytosol] + Palmitoyl-CoA [cytosol]
   Genes: PCC7424_0439 or PCC7424_0824 or PCC7424_2736 or PCC7424_4985 or PCC7424_5750 or PCC7424_5751 or PCC7424_5752 or PCC7424_5753 or PCC7424_5756 or PCC7424_5757 or PCC7424_5870 or PCC7424_5871 or PCC7424_5872

23. fatty-acid-CoA ligase (hexadecenoate transport via vectoral Co-A coupling), EC 6.2.1.3
   ATP [cytosol] + CoA [cytosol] + H+ [periplasm] + hexadecenoate [periplasm] <=> PPi [cytosol] + AMP [cytosol] + Hexadecenoyl-CoA [cytosol]
   Genes: PCC7424_0439 or PCC7424_0824 or PCC7424_2736 or PCC7424_4985 or PCC7424_5750 or PCC7424_5751 or PCC7424_5752 or PCC7424_5753 or PCC7424_5756 or PCC7424_5757 or PCC7424_5870 or PCC7424_5871 or PCC7424_5872

24. fatty-acid-CoA ligase (octadecanoate transport via vectoral Co-A coupling), EC 6.2.1.3
   ATP [cytosol] + CoA [cytosol] + H+ [periplasm] + ocdca [periplasm] <=> PPi [cytosol] + AMP [cytosol] + strcoa [cytosol]
   Genes: PCC7424_0439 or PCC7424_0824 or PCC7424_2736 or PCC7424_4985 or PCC7424_5750 or PCC7424_5751 or PCC7424_5752 or PCC7424_5753 or PCC7424_5756 or PCC7424_5757 or PCC7424_5870 or PCC7424_5871 or PCC7424_5872

25. fatty-acid-CoA ligase (octadecenoate transport via vectoral Co-A coupling), EC 6.2.1.3
   ATP [cytosol] + CoA [cytosol] + H+ [periplasm] + octadecenoate [periplasm] <=> PPi [cytosol] + AMP [cytosol] + Octadecenoyl-CoA [cytosol]
   Genes: PCC7424_0439 or PCC7424_0824 or PCC7424_2736 or PCC7424_4985 or PCC7424_5750 or PCC7424_5751 or PCC7424_5752 or PCC7424_5753 or PCC7424_5756 or PCC7424_5757 or PCC7424_5870 or PCC7424_5871 or PCC7424_5872

26. fatty-acid-CoA ligase (hexanoate transport via vectoral Co-A coupling), EC 6.2.1.3
   ATP [cytosol] + CoA [cytosol] + H+ [periplasm] + Hexanoate [periplasm] <=> PPi [cytosol] + AMP [cytosol] + Hexanoyl-CoA [cytosol]
   Genes: PCC7424_0439 or PCC7424_0824 or PCC7424_2736 or PCC7424_4985 or PCC7424_5750 or PCC7424_5751 or PCC7424_5752 or PCC7424_5753 or PCC7424_5756 or PCC7424_5757 or PCC7424_5870 or PCC7424_5871 or PCC7424_5872

27. fatty-acid-CoA ligase (octanoate transport via vectoral Co-A coupling), EC 6.2.1.3
   ATP [cytosol] + CoA [cytosol] + H+ [periplasm] + octanoate [periplasm] <=> PPi [cytosol] + AMP [cytosol] + Octanoyl-CoA [cytosol]
   Genes: PCC7424_0439 or PCC7424_0824 or PCC7424_2736 or PCC7424_4985 or PCC7424_5750 or PCC7424_5751 or PCC7424_5752 or PCC7424_5753 or PCC7424_5756 or PCC7424_5757 or PCC7424_5870 or PCC7424_5871 or PCC7424_5872

28. proton-translocating ATPase, EC 3.6.3.6
   H2O [cytosol] + ATP [cytosol] => ADP [cytosol] + Phosphate [cytosol] + H+ [periplasm]

29. Photon transport ext
   Photosystem 1 photon [extracellular] <=> Photosystem 1 photon [periplasm]

30. Photon transport pp
   Photosystem 1 photon [periplasm] <=> Photosystem 1 photon [cytosol]

31. Photon transport ext
   Photosystem 2 photon [extracellular] <=> Photosystem 2 photon [periplasm]

32. Photon transport pp
   Photosystem 2 photon [periplasm] <=> Photosystem 2 photon [cytosol]

33. Oxygen transport ltr
   O2 [cytosol] <=> O2 [thylakoid Lumen]

34. Water transport ltr
   H2O [cytosol] <=> H2O [thylakoid Lumen]

35. CO transport via diffusion (extracellular to periplasm)
   CO [extracellular] <=> CO [periplasm]

36. CO transport via diffusion
   CO [periplasm] <=> CO [cytosol]

37. D-Glutamate transport via diffusion (extracellular to periplasm)
   D-Glutamate [extracellular] <=> D-Glutamate [periplasm]

38. N-acetyl-D-mannosamine transport via diffusion (extracellular to periplasm)
   N-Acetyl-D-mannosamine [extracellular] <=> N-Acetyl-D-mannosamine [periplasm]

39. N-acetyl-D-mannosamine proton symport
   H+ [periplasm] + N-Acetyl-D-mannosamine [periplasm] => H+ [cytosol] + N-Acetyl-D-mannosamine [cytosol]

40. L-arginine transport via diffusion (extracellular to periplasm)
   L-Arginine [extracellular] <=> L-Arginine [periplasm]

41. Arginine transport via diffusion
   L-Arginine [periplasm] => L-Arginine [cytosol]

42. L-asparagine transport via diffusion (extracellular to periplasm)
   L-Asparagine [extracellular] <=> L-Asparagine [periplasm]

43. L-asparagine transport via proton symport
   H+ [periplasm] + L-Asparagine [periplasm] => H+ [cytosol] + L-Asparagine [cytosol]

44. CO2 transport via diffusion (extracellular to periplasm)
   CO2 [extracellular] <=> CO2 [periplasm]

45. cobalt (Co+2) transport via diffusion (extracellular to periplasm)
   Co2+ [extracellular] <=> Co2+ [periplasm]

46. Cobalt-ABC transport
   H2O [cytosol] + ATP [cytosol] + Co2+ [periplasm] => H+ [cytosol] + ADP [cytosol] + Phosphate [cytosol] + Co2+ [cytosol]
   Genes: PCC7424_2976 and PCC7424_2704 and PCC7424_0542

47. cobalt transport via permease (no H+)
   Co2+ [cytosol] <=> Co2+ [periplasm]
   Genes: PCC7424_2600 or PCC7424_2665

48. D-Alanine transport via diffusion (extracellular to periplasm)
   D-Alanine [extracellular] <=> D-Alanine [periplasm]

49. D-alanine transport via proton symport, EC 2.A.3.1.-
   H+ [periplasm] + D-Alanine [periplasm] <=> H+ [cytosol] + D-Alanine [cytosol]
   Genes: PCC7424_1604

50. D-lactate transport via diffusion (extracellular to periplasm)
   D-Lactate [extracellular] <=> D-Lactate [periplasm]

51. ethanol transport via diffusion (extracellular to periplasm)
   Ethanol [extracellular] <=> Ethanol [periplasm]

52. ethanol reversible transport
   Ethanol [periplasm] <=> Ethanol [cytosol]

53. iron (II) transport via diffusion (extracellular to periplasm)
   Fe2+ [extracellular] <=> Fe2+ [periplasm]

54. iron (III) transport via diffusion (extracellular to periplasm)
   fe3 [extracellular] <=> fe3 [periplasm]

55. Fe3+-ABC transport, EC 3.6.3.30, 7.2.2.e
   H2O [cytosol] + ATP [cytosol] + fe3 [periplasm] => H+ [cytosol] + ADP [cytosol] + Phosphate [cytosol] + fe3 [cytosol]
   Genes: PCC7424_1278 and PCC7424_0792 and PCC7424_3626

56. formate transport via diffusion (extracellular to periplasm)
   Formate [extracellular] <=> Formate [periplasm]

57. formate transport via diffusion
   Formate [periplasm] <=> Formate [cytosol]

58. D-galactose transport via diffusion (extracellular to periplasm)
   Galactose [extracellular] <=> Galactose [periplasm]

59. L-glutamine transport via diffusion (extracellular to periplasm)
   L-Glutamine [extracellular] <=> L-Glutamine [periplasm]

60. L-Glutamine-ABC transport, EC 3.6.3.21, 7.4.2.1
   H2O [cytosol] + ATP [cytosol] + L-Glutamine [periplasm] => H+ [cytosol] + ADP [cytosol] + L-Glutamine [cytosol] + Phosphate [cytosol]
   Genes: PCC7424_0179

61. L-glutamate transport via diffusion (extracellular to periplasm)
   L-Glutamate [extracellular] <=> L-Glutamate [periplasm]

62. glycolate transport via diffusion (extracellular to periplasm)
   Glycolate [extracellular] <=> Glycolate [periplasm]

63. Glycine transport via diffusion (extracellular to periplasm)
   Glycine [extracellular] <=> Glycine [periplasm]

64. glycine transport via proton symport, EC 2.A.3.1.-
   H+ [periplasm] + Glycine [periplasm] <=> H+ [cytosol] + Glycine [cytosol]
   Genes: PCC7424_1604

65. H2O transport via diffusion (extracellular to periplasm)
   H2O [extracellular] <=> H2O [periplasm]

66. h2s transport via diffusion (extracellular to periplasm)
   H2S [extracellular] <=> H2S [periplasm]

67. hydrogen transport via diffusion (extracellular to periplasm)
   H2 [extracellular] <=> H2 [periplasm]

68. hydrogen transport
   H2 [cytosol] <=> H2 [periplasm]

69. proton transport via diffusion (extracellular to periplasm)
   H+ [extracellular] => H+ [periplasm]

70. L-isoleucine transport via diffusion (extracellular to periplasm)
   L-Isoleucine [extracellular] <=> L-Isoleucine [periplasm]

71. L-Isoleucine-ABC transport, EC 3.6.3.22
   H2O [cytosol] + ATP [cytosol] + L-Isoleucine [periplasm] => H+ [cytosol] + ADP [cytosol] + Phosphate [cytosol] + L-Isoleucine [cytosol]
   Genes: PCC7424_0868 and PCC7424_1111 and PCC7424_3135 and PCC7424_4883 and PCC7424_4884

72. potassium transport via diffusion (extracellular to periplasm), EC 1.A.1.-.-
   K+ [extracellular] <=> K+ [periplasm]

73. L-leucine transport via diffusion (extracellular to periplasm)
   L-Leucine [extracellular] <=> L-Leucine [periplasm]

74. L-leucine transport via ABC system
   H2O [cytosol] + ATP [cytosol] + L-Leucine [periplasm] => H+ [cytosol] + ADP [cytosol] + Phosphate [cytosol] + L-Leucine [cytosol]
   Genes: PCC7424_0868 and PCC7424_1111 and PCC7424_3135 and PCC7424_4883 and PCC7424_4884

75. L-lactate transport via diffusion (extracellular to periplasm)
   L-Lactate [extracellular] <=> L-Lactate [periplasm]

76. D-methionine transport via diffusion (extracellular to periplasm)
   D-Methionine [extracellular] <=> D-Methionine [periplasm]

77. L-methionine transport via diffusion (extracellular to periplasm)
   L-Methionine [extracellular] <=> L-Methionine [periplasm]

78. Manganese (Mn+2) transport via diffusion (extracellular to periplasm)
   Mn2+ [extracellular] <=> Mn2+ [periplasm]

79. manganese transport via ABC system, EC 3.6.3.35
   H2O [cytosol] + ATP [cytosol] + Mn2+ [periplasm] => H+ [cytosol] + ADP [cytosol] + Phosphate [cytosol] + Mn2+ [cytosol]
   Genes: PCC7424_3979 and PCC7424_4744 and PCC7424_3980

80. molybdate transport via diffusion (extracellular to periplasm)
   Molybdate [extracellular] <=> Molybdate [periplasm]

81. sodium transport via diffusion (extracellular to periplasm)
   Na+ [extracellular] <=> Na+ [periplasm]

82. ammonia transport via diffusion (extracellular to periplasm)
   NH3 [extracellular] <=> NH3 [periplasm]

83. nickel transport via diffusion (extracellular to periplasm)
   Ni2+ [extracellular] <=> Ni2+ [periplasm]

84. nickel transport via ABC system, EC 3.6.3.24
   H2O [cytosol] + ATP [cytosol] + Ni2+ [periplasm] => H+ [cytosol] + ADP [cytosol] + Phosphate [cytosol] + Ni2+ [cytosol]
   Genes: PCC7424_2976 and PCC7424_2704 and PCC7424_0542

85. nitrite transport via diffusion (extracellular to periplasm)
   Nitrite [extracellular] <=> Nitrite [periplasm]

86. nitrate transport via diffusion (extracellular to periplasm)
   Nitrate [extracellular] <=> Nitrate [periplasm]

87. nitrate transport via proton symport
   H+ [periplasm] + Nitrate [periplasm] <=> H+ [cytosol] + Nitrate [cytosol]
   Genes: PCC7424_3528

88. oxygen transport via diffusion (extracellular to periplasm)
   O2 [extracellular] <=> O2 [periplasm]

89. phosphate transport via diffusion (extracellular to periplasm)
   Phosphate [extracellular] <=> Phosphate [periplasm]

90. L-proline transport via diffusion (extracellular to periplasm)
   L-Proline [extracellular] <=> L-Proline [periplasm]

91. Na+:proline symport
   L-Proline [periplasm] + Na+ [periplasm] => L-Proline [cytosol] + Na+ [cytosol]
   Genes: PCC7424_4984

92. sulfate transport via diffusion (extracellular to periplasm)
   Sulfate [extracellular] <=> Sulfate [periplasm]

93. sulfate transport via ABC system (periplasm), EC 3.6.3.25
   H2O [cytosol] + ATP [cytosol] + Sulfate [periplasm] => H+ [cytosol] + ADP [cytosol] + Phosphate [cytosol] + Sulfate [cytosol]
   Genes: PCC7424_3450 and PCC7424_3454 and PCC7424_3452 and PCC7424_3451

94. sulfate transport in via proton symport
   H+ [periplasm] + Sulfate [periplasm] => H+ [cytosol] + Sulfate [cytosol]
   Genes: PCC7424_4725

95. tungstate transport via diffusion (extracellular to periplasm)
   tungstate [extracellular] <=> tungstate [periplasm]

96. tungstate transporter
   H2O [cytosol] + ATP [cytosol] + tungstate [periplasm] <=> H+ [cytosol] + ADP [cytosol] + Phosphate [cytosol] + tungstate [cytosol]
   Genes: PCC7424_1973

97. L-valine transport via diffusion (extracellular to periplasm)
   L-Valine [extracellular] <=> L-Valine [periplasm]

98. L-valine transport via ABC system
   H2O [cytosol] + ATP [cytosol] + L-Valine [periplasm] => H+ [cytosol] + ADP [cytosol] + Phosphate [cytosol] + L-Valine [cytosol]
   Genes: PCC7424_0868 and PCC7424_1111 and PCC7424_3135 and PCC7424_4883 and PCC7424_4884

99. zinc (Zn+2) transport via diffusion (extracellular to periplasm)
   Zn2+ [extracellular] <=> Zn2+ [periplasm]

100. Glucose transport via diffusion (extracellular to periplasm)
   D-Glucose [extracellular] => D-Glucose [periplasm]

101. Glucose transport via diffusion
   D-Glucose [periplasm] => D-Glucose [cytosol]

102. H2CO3 transport via diffusion (extracellular to periplasm)
   H2CO3 [extracellular] => H2CO3 [periplasm]

103. Bicarbonate transport system via ABC transporter
   H2O [cytosol] + ATP [cytosol] + H2CO3 [periplasm] => H+ [cytosol] + ADP [cytosol] + Phosphate [cytosol] + H2CO3 [cytosol]
   Genes: PCC7424_4676 and PCC7424_4677 and PCC7424_4678 and PCC7424_4675

104. Diffusion transport
   H2CO3 [cytosol] <=> H2CO3 [carboxysome]

105. bicarbonate transport (Na/HCO3 cotransport)
   H2CO3 [periplasm] + Na+ [periplasm] => H2CO3 [cytosol] + Na+ [cytosol]
   Genes: PCC7424_1268

106. Galactose transport via diffusion (extracellular to periplasm)
   Galactose [extracellular] => Galactose [periplasm]

107. SAM transport via diffusion (extracellular to periplasm)
   S-Adenosyl-L-methionine [extracellular] => S-Adenosyl-L-methionine [periplasm]

108. 2-Phosphoglycolate transport via diffusion (carboxysome)
   2-Phosphoglycolate [carboxysome] => 2-Phosphoglycolate [cytosol]

109. 3-Phosphoglycerate transport via diffusion (carboxysome)
   3-Phosphoglycerate [carboxysome] <=> 3-Phosphoglycerate [cytosol]

110. H+ transport via diffusion (carboxysome)
   H+ [cytosol] <=> H+ [carboxysome]

111. H2O transport via diffusion (carboxysome)
   H2O [cytosol] <=> H2O [carboxysome]

112. Diffusion transport
   O2 [cytosol] <=> O2 [carboxysome]

113. D-Ribulose 1,5-bisphosphate transport via diffusion (carboxysome)
   D-Ribulose 1,5-bisphosphate [cytosol] <=> D-Ribulose 1,5-bisphosphate [carboxysome]

114. nitrogen transport diffusion
   N2 [periplasm] <=> N2 [cytosol]

115. Aspartate-H+ symport
   H+ [periplasm] + L-Aspartate [periplasm] => L-Aspartate [cytosol] + H+ [cytosol]

116. H2O transport via diffusion (periplasm)
   H2O [periplasm] <=> H2O [cytosol]

117. phosphate transport via ABC system (uptake, periplasm), EC 3.6.3.27, 3.A.1.7.-, 7.3.2.1
   H2O [cytosol] + ATP [cytosol] + Phosphate [periplasm] => H+ [cytosol] + ADP [cytosol] + 2 Phosphate [cytosol]
   Genes: (PCC7424_0541 or PCC7424_1794 or PCC7424_2048 or PCC7424_2803 or PCC7424_2809 or PCC7424_3334 or PCC7424_4314) and (PCC7424_2810 or PCC7424_2805) and (PCC7424_2806 or PCC7424_2811) and (PCC7424_2812 or PCC7424_2807 or PCC7424_2808)

118. CO2 transport via diffusion
   CO2 [periplasm] <=> CO2 [cytosol]

Genes: PCC7424_2621, PCC7424_2618, PCC7424_2620, PCC7424_2622, PCC7424_2623, PCC7424_2624, PCC7424_5089, PCC7424_2619, PCC7424_5090, PCC7424_1262, PCC7424_2362, PCC7424_3824, PCC7424_4676, PCC7424_4677, PCC7424_4678, PCC7424_4675, PCC7424_2828, PCC7424_4226, PCC7424_0868, PCC7424_1111, PCC7424_3135, PCC7424_4883, PCC7424_4884, PCC7424_2976, PCC7424_2704, PCC7424_0542, PCC7424_3528, PCC7424_1278, PCC7424_0792, PCC7424_3626, PCC7424_4984, PCC7424_1604, PCC7424_5035, PCC7424_0179, PCC7424_3450, PCC7424_3454, PCC7424_3452, PCC7424_3451, PCC7424_2600, PCC7424_2665, PCC7424_1268, PCC7424_1973, PCC7424_4612, PCC7424_3979, PCC7424_4744, PCC7424_3980, PCC7424_4724, PCC7424_0906, PCC7424_4011, PCC7424_1446, PCC7424_1799, PCC7424_4722, PCC7424_5274, PCC7424_4377, PCC7424_3161, PCC7424_3584, PCC7424_4725, PCC7424_0439, PCC7424_0824, PCC7424_2736, PCC7424_4985, PCC7424_5750, PCC7424_5751, PCC7424_5752, PCC7424_5753, PCC7424_5756, PCC7424_5757, PCC7424_5870, PCC7424_5871, PCC7424_5872, PCC7424_0541, PCC7424_1794, PCC7424_2048, PCC7424_2803, PCC7424_2809, PCC7424_3334, PCC7424_4314, PCC7424_2810, PCC7424_2805, PCC7424_2806, PCC7424_2811, PCC7424_2812, PCC7424_2807, PCC7424_2808

Subsystem: Transport